Organism: Homo sapiens

Receptors in cell-cell communication lists:
- F2R (Proteinase-activated receptor 1): listed by CellChatDB v2; KLK signalling; secreted signaling; PMID 34552064

Ligand: KLK8
Protein name: Kallikrein-8